Isogloboside Fuc-iGb3Cer
========================

SwissLipids class SLM:000758323.
Synonyms: alpha-L-Fuc-(1->2)-alpha-D-Gal-(1->3)-beta-D-Gal-(1->4)-beta-D-Glc-(1<->1')-ceramide
Parent class: Isogloboside
Formula: C28H47NO22R2
SMILES: O([C@@H]1[C@H](O[C@@H](OC[C@@H]([C@@H](*)O)NC(*)=O)[C@@H]([C@H]1O)O)CO)[C@H]2[C@@H]([C@H]([C@H]([C@H](O2)CO)O)O[C@@H]3[C@@H]([C@H]([C@H]([C@H](O3)CO)O)O)O[C@@H]4O[C@H]([C@H]([C@H]([C@@H]4O)O)O)C)O
ChEBI: CHEBI:141097
Subclasses: Isogloboside Fuc-iGb3Cer (d18:0); Isogloboside Fuc-iGb3Cer (d18:1(4E)); Isogloboside Fuc-iGb3Cer (t18:0)